MNXR157808: Monoglucosyldiacylglycerol epimerase(16:1(9Z)/16:1(9Z))

Reaction: 1,2-Diacyl-3-O-(beta-D-glucopyranosyl)-sn-glycerol(16:1(9Z)/16:1(9Z)) (MNXM1093041) = 1,2-Diacyl-3-beta-D-galactosyl-sn-glycerol (n-C16 1) (MNXM146469)
Not balanced or not checked.
Compounds:
- 1,2-Diacyl-3-O-(beta-D-glucopyranosyl)-sn-glycerol(16:1(9Z)/16:1(9Z)) (MNXM1093041; biggM:glcdg161)
- 1,2-Diacyl-3-beta-D-galactosyl-sn-glycerol (n-C16 1) (MNXM146469; biggM:mgdg161)

The same reaction in each source database:
- BiGG GLUDGE_HDE_HDE (Monoglucosyldiacylglycerol epimerase(16:1(9Z)/16:1(9Z))): 1,2-Diacyl-3-beta-D-galactosyl-sn-glycerol (n-C16 1) = 1,2-Diacyl-3-O-(beta-D-glucopyranosyl)-sn-glycerol(16:1(9Z)/16:1(9Z))
